One carbon pool by folate (pathway)

ModelSEED model template for Gram-positive bacteria, version 7. Each reaction is followed by the functional roles that bring it into a model.

NAD + Tetrahydrofolate <=> NADH + H+ + Dihydrofolate (rxn00684; conditional)
NAD + Dihydrofolate <=> NADH + H+ + Folate (rxn01601; conditional)
2 NADPH + 2 H+ + Folate <=> 2 NADP + Tetrahydrofolate (rxn12649; conditional)
NADP + Tetrahydrofolate <=> NADPH + H+ + Dihydrofolate (rxn00686; conditional)
  requires: FolM Alternative dihydrofolate reductase 1 OR Dihydrofolate reductase (EC 1.5.1.3) OR Alternative dihydrofolate reductase 2
NADP + Dihydrofolate <=> NADPH + H+ + Folate (rxn01602; conditional)
  requires: FolM Alternative dihydrofolate reductase 1 OR Dihydrofolate reductase (EC 1.5.1.3) OR Alternative dihydrofolate reductase 2
2 NAD + Tetrahydrofolate <=> 2 NADH + 2 H+ + Folate (rxn14120; conditional)
H2O + NADP + 10-Formyltetrahydrofolate => NADPH + CO2 + H+ + Tetrahydrofolate (rxn00688; conditional)
ATP + Formate + Tetrahydrofolate => ADP + Phosphate + 10-Formyltetrahydrofolate (rxn00690; conditional)
  requires: Formate--tetrahydrofolate ligase (EC 6.3.4.3)
H2O + 5-10-Methenyltetrahydrofolate <=> H+ + 10-Formyltetrahydrofolate (rxn01211; conditional)
  requires: Methenyltetrahydrofolate cyclohydrolase (EC 3.5.4.9)
NAD + 5-10-Methylenetetrahydrofolate <=> NADH + 5-10-Methenyltetrahydrofolate (rxn00906; conditional)
H2O + 5-10-Methenyltetrahydrofolate <=> H+ + 5-Formyltetrahydrofolate (rxn01652; conditional)
  requires: Serine hydroxymethyltransferase (EC 2.1.2.1)
ATP + 5-Formyltetrahydrofolate => ADP + Phosphate + 5-10-Methenyltetrahydrofolate (rxn01653; conditional)
  requires: 5-formyltetrahydrofolate cyclo-ligase (EC 6.3.3.2)
NH3 + 5-10-Methenyltetrahydrofolate => 2 H+ + 5-Formiminotetrahydrofolate (rxn01654; conditional)
  requires: Formiminotetrahydrofolate cyclodeaminase (EC 4.3.1.4)
L-Glutamate + 5-Formiminotetrahydrofolate <=> Tetrahydrofolate + N-Formimino-L-glutamate (rxn01641; conditional)
  requires: Glutamate formiminotransferase (EC 2.1.2.5) OR Glutamate formyltransferase
Tetrahydrofolate + Trimethylsulfonium <=> H+ + 5-Methyltetrahydrofolate + Methyl sulfide (rxn01875; conditional)
NADP + 5-Methyltetrahydrofolate <=> NADPH + H+ + 5-10-Methylenetetrahydrofolate (rxn00910; conditional)
  requires: 5,10-methylenetetrahydrofolate reductase (EC 1.5.1.20)
NADP + 5-10-Methylenetetrahydrofolate <=> NADPH + 5-10-Methenyltetrahydrofolate (rxn00907; conditional)
  requires: Methylenetetrahydrofolate dehydrogenase (NADP+) (EC 1.5.1.5)
2 H+ + Tetrahydrofolate + N-Formyl-GAR <=> H2O + 5-10-Methenyltetrahydrofolate + GAR (rxn03005; conditional)
  requires: Phosphoribosylglycinamide formyltransferase (EC 2.1.2.2)
H2O + D-Alanine + 5-10-Methylenetetrahydrofolate <=> Tetrahydrofolate + 2-Methylserine (rxn00911; conditional)
L-Glutamate + 5-Formyltetrahydrofolate <=> H+ + Tetrahydrofolate + N-Formyl-L-glutamate (rxn02283; conditional)
NAD + 5-Methyltetrahydrofolate <=> NADH + H+ + 5-10-Methylenetetrahydrofolate (rxn04954; conditional)
  requires: 5,10-methylenetetrahydrofolate reductase (EC 1.5.1.20)